MNXR150861: 2-oxocarboxylate:ferredoxin 2-oxidoreductase (decarboxylating, CoA-acylating)

Reaction: CO2 + 2 a reduced ferredoxin [iron-sulfur] cluster + Acyl-CoA = 2 an oxidized ferredoxin [iron-sulfur] cluster + CoA + a 2-oxo acid
Not balanced or not checked.
EC numbers: 1.2.7.11 (2-oxoacid oxidoreductase (ferredoxin))

The same reaction in each source database:
- KEGG R10516 (2-oxocarboxylate:ferredoxin 2-oxidoreductase (decarboxylating, CoA-acylating)): 2-Oxo acid + CoA + 2 Oxidized ferredoxin <=> Acyl-CoA + CO2 + 2 Reduced ferredoxin + 2 H+
